Fumarylacetoacetate hydrolase domain-containing protein 1 (gene FAHD1, UniProt Q2HJ98, BMDBP00519)

Organism: Bos taurus
Type: enzyme
EC: 5.3.2.2, 3.7.1.5, 4.1.1.112
General function: Secondary metabolites biosynthesis, transport and catabolism
Specific function: Probable mitochondrial acylpyruvase which is able to hydrolyze acetylpyruvate and fumarylpyruvate in vitro. Also has oxaloacetate decarboxylase activity.

Associated metabolites:
Calcium; Magnesium